Phenylacetate degradation: steps and enzymes across species

Class: Aromatic compound metabolism. Curated in 6 organisms.

Members:
- Phenylacetate-coenzyme A ligase (EC 6.2.1.30), 4 proteins: 2-phenylacetate + ATP + CoA = phenylacetyl-CoA + AMP + diphosphate
- 1,2-phenylacetyl-CoA epoxidase, subunit A (EC 1.14.13.149), 1 protein: phenylacetyl-CoA + NADPH + O2 + H(+) = 2-(1,2-epoxy-1,2-dihydrophenyl)acetyl-CoA + NADP(+) + H2O
- 1,2-phenylacetyl-CoA epoxidase, subunit B, 1 protein
- 1,2-phenylacetyl-CoA epoxidase, subunit C, 1 protein
- Putative 1,2-phenylacetyl-CoA epoxidase, subunit D, 1 protein
- 1,2-phenylacetyl-CoA epoxidase, subunit E (EC 1.-.-.-), 1 protein
- 2,3-dehydroadipyl-CoA hydratase (EC 4.2.1.17), 1 protein: a (3S)-3-hydroxyacyl-CoA = a (2E)-enoyl-CoA + H2O; a 4-saturated-(3S)-3-hydroxyacyl-CoA = a (3E)-enoyl-CoA + H2O
- 1,2-epoxyphenylacetyl-CoA isomerase (EC 5.3.3.18), 1 protein: 2-(1,2-epoxy-1,2-dihydrophenyl)acetyl-CoA = 2-oxepin-2(3H)-ylideneacetyl-CoA
- 3-hydroxyadipyl-CoA dehydrogenase (EC 1.1.1.-), 1 protein: (3S)-3-hydroxyadipyl-CoA + NAD(+) = 3-oxoadipyl-CoA + NADH + H(+)
- Acyl-coenzyme A thioesterase PaaI (EC 3.1.2.-), 1 protein
- 3-oxoadipyl-CoA/3-oxo-5,6-dehydrosuberyl-CoA thiolase (EC 2.3.1.174, 2.3.1.223), 1 protein: succinyl-CoA + acetyl-CoA = 3-oxoadipyl-CoA + CoA; 2,3-didehydroadipoyl-CoA + acetyl-CoA = 3-oxo-5,6-didehydrosuberyl-CoA + CoA
- Transcriptional repressor PaaX, 1 protein
- Phenylacetic acid degradation protein PaaY, 1 protein
- Bifunctional protein PaaZ (EC 3.3.2.12, 1.2.1.91), 1 protein: 2-oxepin-2(3H)-ylideneacetyl-CoA + H2O = 3-oxo-5,6-dehydrosuberyl-CoA semialdehyde; 3-oxo-5,6-dehydrosuberyl-CoA semialdehyde + NADP(+) + H2O = 3-oxo-5,6-didehydrosuberyl-CoA + NADPH + 2 H(+)
- Beta-ketoadipyl-CoA thiolase (EC 2.3.1.174), 1 protein: succinyl-CoA + acetyl-CoA = 3-oxoadipyl-CoA + CoA
- Phenylacetate 2-hydroxylase (EC 1.14.14.54), 1 protein: 2-phenylacetate + reduced [NADPH--hemoprotein reductase] + O2 = (2-hydroxyphenyl)acetate + oxidized [NADPH--hemoprotein reductase] + H2O + H(+)
- 3-hydroxyphenylacetate 6-hydroxylase (EC 1.14.13.63), 1 protein: 3-hydroxyphenylacetate + NADH + O2 + H(+) = homogentisate + NAD(+) + H2O; 3-hydroxyphenylacetate + NADPH + O2 + H(+) = homogentisate + NADP(+) + H2O; 3,4-dihydroxyphenylacetate + NADH + O2 + H(+) = 2,4,5-trihydroxyphenylacetate + NAD(+) + H2O; 3,4-dihydroxyphenylacetate + NADPH + O2 + H(+) = 2,4,5-trihydroxyphenylacetate + NADP(+) + H2O
